# hsa-miR-19a-5p

Organism: Homo sapiens
Source: miRTarBase
Content: experimentally tested microRNA to target interactions; genes are those of the organism named

Repressed targets with strong evidence (4):
- TIA1 (TIA1 cytotoxic granule associated RNA binding protein): Luciferase reporter assay, Western blot; PMID 28257633
- TIMP1 (TIMP metallopeptidase inhibitor 1): qRT-PCR, Western blot; PMID 27012708
- BTG1 (BTG anti-proliferation factor 1): Immunohistochemistry, Luciferase reporter assay, qRT-PCR, Western blot; PMID 25936765
- TNFAIP3 (TNF alpha induced protein 3): Luciferase reporter assay, qRT-PCR, Western blot; PMID 27991929

Weak evidence from CLASH, PMID 23622248 (1):
CFAP43

Weak evidence from HITS-CLIP, PMID 19536157 (9):
BCAS2, GTF2H5, CMBL, MIMS1, ZBED11, CACNB2, DSTYK, AP3B1, ZNF799

Weak evidence from HITS-CLIP, PMID 23313552 (5):
- CERK (ceramide kinase)
- ETS1 (ETS proto-oncogene 1, transcription factor)
- GID4 (GID complex subunit 4 homolog)
- NR4A3 (nuclear receptor subfamily 4 group A member 3)
- ZFAND1 (zinc finger AN1-type containing 1)

Weak evidence from HITS-CLIP, PMID 23824327 (20):
- ABCC12 (ATP binding cassette subfamily C member 12)
- ARHGAP1 (Rho GTPase activating protein 1)
- BPNT2 (3'(2'), 5'-bisphosphate nucleotidase 2)
- CCDC39 (coiled-coil domain 39 molecular ruler complex subunit)
- COG6 (component of oligomeric golgi complex 6)
- CXCR6 (C-X-C motif chemokine receptor 6)
- EDN1 (endothelin 1)
- ESD (esterase D)
- FAM13B (family with sequence similarity 13 member B)
- FANCF (FA complementation group F)
- GPATCH8 (G-patch domain containing 8)
- GRK3 (G protein-coupled receptor kinase 3)
- KLF7 (KLF transcription factor 7)
- MMAB (metabolism of cobalamin associated B)
- P2RY1 (purinergic receptor P2Y1)
- PKP1 (plakophilin 1)
- RHOBTB3 (Rho related BTB domain containing 3)
- SF3A1 (splicing factor 3a subunit 1)
- TMEM59 (transmembrane protein 59)
- ZSCAN2 (zinc finger and SCAN domain containing 2)

Weak evidence from HITS-CLIP, PMID 27418678 (13):
ASB8, C2orf15, EOGT, ERVMER34-1, LPP, SEPTIN14, SLC43A3, SNX2, SP110, TMEM245, TRMT10C, WDR82, ZEB1

Weak evidence from PAR-CLIP, PMID 20371350 (7):
- CORO1C (coronin 1C)
- DMD (dystrophin)
- RPLP0 (ribosomal protein lateral stalk subunit P0)
- ZNF846 (zinc finger protein 846)
- ZNF28 (zinc finger protein 28)
- TNFAIP6 (TNF alpha induced protein 6)
- ARID1A (AT-rich interaction domain 1A)

Weak evidence from PAR-CLIP, PMID 21572407 (12):
- CBX1 (chromobox 1)
- EDEM1 (ER degradation enhancing alpha-mannosidase like protein 1)
- FYCO1 (FYVE and coiled-coil domain autophagy adaptor 1)
- GTF2E2 (general transcription factor IIE subunit 2)
- HMGXB4 (HMG-box containing 4)
- HNRNPR (heterogeneous nuclear ribonucleoprotein R)
- IGF2BP1 (insulin like growth factor 2 mRNA binding protein 1)
- MAP3K3 (mitogen-activated protein kinase kinase kinase 3)
- MED21 (mediator complex subunit 21)
- RLIM (ring finger protein, LIM domain interacting)
- SOCS7 (suppressor of cytokine signaling 7)
- ZNF138 (zinc finger protein 138)

Weak evidence from PAR-CLIP, PMID 22012620 (6):
STXBP4 ZFP14 MYO10 TCN2 YIPF6 ZNF620

Weak evidence from PAR-CLIP, PMID 22100165 (1):
MOB3B

Weak evidence from PAR-CLIP, PMID 22291592 (1):
SNAP25

Weak evidence from PAR-CLIP, PMID 23446348 (17):
- KLHL15 (kelch like family member 15)
- SLC38A7 (solute carrier family 38 member 7)
- GGCX (gamma-glutamyl carboxylase)
- SBNO1 (strawberry notch homolog 1)
- FAM161B (FAM161 centrosomal protein B)
- NOM1 (nucleolar protein with MIF4G domain 1)
- CD38 (CD38 molecule)
- CASP10 (caspase 10)
- HMGA2 (high mobility group AT-hook 2)
- PGPEP1 (pyroglutamyl-peptidase I)
- PSMG2 (proteasome assembly chaperone 2)
- SRPX2 (sushi repeat containing protein X-linked 2)
- GDPD1 (glycerophosphodiester phosphodiesterase domain containing 1)
- ESR2 (estrogen receptor 2)
- BZW1 (basic leucine zipper and W2 domains 1)
- ABCG8 (ATP binding cassette subfamily G member 8)
- ZNF366 (zinc finger protein 366)

Weak evidence from PAR-CLIP, PMID 23592263 (8):
SLC39A9 SACK1G RGL2 MDM4 ZNF384 RASSF8 CALM2 FOS

Weak evidence from PAR-CLIP, PMID 23708386 (1):
- ZNF99 (zinc finger protein 99)

Weak evidence from PAR-CLIP, PMID 24398324 (2):
- CCNT2 (cyclin T2)
- MAPK6 (mitogen-activated protein kinase 6)

Weak evidence from PAR-CLIP, PMID 26701625 (2):
PRR14L, NEMP2
